Compound: Hydroxyspheroidenone
KEGG compound C15905

Properties
Formula: C41H60O3
Exact mass: 600.4542
Mol weight: 600.91

Reactions
Hydroxyspheroidene + 2 Oxygen + 4 Reduced ferredoxin + 4 H+ <=> Hydroxyspheroidenone + 3 H2O + 4 Oxidized ferredoxin (R07538, EC 1.14.15.9)
Spheroidenone + H2O <=> Hydroxyspheroidenone (R07539, EC 4.2.1.131)

Pathways
Carotenoid biosynthesis (map00906)
Metabolic pathways (map01100)
Biosynthesis of secondary metabolites (map01110)

Classification
Lipids > PR  Prenol lipids > PR01 Isoprenoids > PR0107 C40 isoprenoids (tetraterpenes)

Cross-references
PubChem: 47205224
ChEBI: 80164
LIPIDMAPS: LMPR01070151
NIKKAJI: J2.405.070J
